MNXR123845: aliphatic glucosinolate S-oxygenase

Reaction: glucoerucin (MNXM1371280) + H(+) (MNXM1) + O2 (MNXM735438) + NADPH (MNXM738702) = glucoraphanin (MNXM1372110) + NADP(+) (MNXM5) + H2O (WATER)
Mass and charge balanced.
Compounds:
- glucoerucin (MNXM1371280; chebi:5404), C12H22NO9S3, charge -1, SMILES CSCCCC/C(=N/OS(=O)(=O)[O-])S[C@@H]1O[C@H](CO)[C@@H](O)[C@H](O)[C@H]1O
- H(+) (MNXM1; mnx:PROTON), H, charge 1, SMILES [H+]
- O2 (MNXM735438; chebi:15379), O2, charge 0, SMILES O=O
- NADPH (MNXM738702; chebi:57783), C21H26N7O17P3, charge -4, SMILES NC(=O)C1=CN([C@@H]2O[C@H](COP(=O)([O-])OP(=O)([O-])OC[C@H]3O[C@@H](N4C=NC5=C4N=CN=C5N)[C@H](OP(=O)([O-])[O-])[C@@H]3O)[C@@H](O)[C@H]2O)C=CC1
- glucoraphanin (MNXM1372110; chebi:5415), C12H22NO10S3, charge -1, SMILES CS(=O)CCCC/C(=N/OS(=O)(=O)[O-])S[C@@H]1O[C@H](CO)[C@@H](O)[C@H](O)[C@H]1O
- NADP(+) (MNXM5; chebi:58349), C21H25N7O17P3, charge -3, SMILES NC(=O)C1=CC=C[N+]([C@@H]2O[C@H](COP(=O)([O-])OP(=O)([O-])OC[C@H]3O[C@@H](N4C=NC5=C4N=CN=C5N)[C@H](OP(=O)([O-])[O-])[C@@H]3O)[C@@H](O)[C@H]2O)=C1
- H2O (WATER; mnx:WATER), H2O, charge 0, SMILES [H]O[H]
EC numbers: 1.14.13.237 (aliphatic glucosinolate S-oxygenase)

The same reaction in each source database:
- MetaCyc RXNQT-4334: glucoerucin + dioxygen + NADPH + H+ => glucoraphanin + H2O + NADP+
- ModelSEED rxn45613: NADPH + O2 + H+ + Glucoerucin = H2O + NADP + Glucoraphanin
